Caption: Interfacing plant terpenoid secondary metabolic pathways with microbial metabolism. Plant secondary metabolic reactions and pathways (green) are shown linked to core microbial metabolism (beige shading; black font). S. cerevisiae is shown as the prospective host species. Key yeast enzymes discussed in the main text are shown. Abbreviations: Bts1, geranylgeranyl diphosphate synthase; DMAPP, dimethylallyl pyrophosphate; Erg9, squalene synthase; Erg20, farnesyl pyrophosphate synthetase; FPP, farnesyl pyrophosphate; GPP, geranyl pyrophosphate; GGPP, geranylgeranyl pyrophosphate; IPP, isopentenyl pyrophosphate; MEV, mevalonate pathway.
Paper: Engineering Plant Secondary Metabolism in Microbial Systems. Michael E. Pyne, et al. Plant Physiol. 2019 Mar;179(3):844-861. PMC6393802, F1
Pathway figure: Interfacing plant terpenoid secondary metabolic pathways with microbial metabolism
